Organism: Pseudomonas aeruginosa PAO1
Location: Cytoplasmic Membrane
General function: oxidation-reduction process
Specific function: oxidoreductase activity

Protein: probable oxidoreductase (PA1880)